Formation of dideutero-, monodeutero-, and nondeuterated artemisinin isotopologues (24, 35, and 3) from 3,3-dideuterodihydroartemisinic acid (23)
Synthesis of [3,3-2H2]-Dihydroartemisinic Acid to Measure the Rate of Nonenzymatic Conversion of Dihydroartemisinic Acid to Artemisinin. Kaitlyn Varela, et al. J Nat Prod. 2020 Jan 24;83(1):66-78. PMC6988128, F11

Mechanisms of formation of dideutero-, monodeutero-, and nondeuterated artemisinin isotopologues (24, 35, and 3) from 3,3-dideuterodihydroartemisinic acid (23). Pathway (a) is dominated by the conversion promoted by sunlight to form 3,3-dideuteroartemisinin (24). Pathway (b) is the minor pathway that occurs both in the light and in the dark to result in the formation of the loss of the two C-3 deuterium atoms to form nondeuterated artemisinin (3).
